Organism: Staphylococcus aureus (strain MRSA252)

Sub-pathway: (R)-pantoate from 3-methyl-2-oxobutanoate
Step 1 of 2: 3-methyl-2-oxobutanoate hydroxymethyltransferase, gene panB (SAR2677), UniProt Q6GDK4, EC 2.1.2.11
  (6R)-5,10-methylene-5,6,7,8-tetrahydrofolate + 3-methyl-2-oxobutanoate + H2O = 2-dehydropantoate + (6S)-5,6,7,8-tetrahydrofolate [RHEA:11824]
  Cofactors: Mg(2+)
  Location: Cytoplasm
  Function: Catalyzes the reversible reaction in which hydroxymethyl group from 5,10-methylenetetrahydrofolate is transferred onto alpha-ketoisovalerate to form ketopantoate.
  Evidence for the pathway: by sequence model

Sub-pathway: beta-alanine from L-aspartate
Step 1 of 1: Aspartate 1-decarboxylase, gene panD (SAR2675), UniProt Q6GDK6, EC 4.1.1.11
  L-aspartate + H(+) = beta-alanine + CO2 [RHEA:19497]
  Cofactors: pyruvate
  Location: Cytoplasm
  Function: Catalyzes the pyruvoyl-dependent decarboxylation of aspartate to produce beta-alanine.
  Evidence for the pathway: by sequence model

Sub-pathway: (R)-pantothenate from (R)-pantoate and beta-alanine
Step 1 of 1: Pantothenate synthetase, gene panC (SAR2676), UniProt Q6GDK5, EC 6.3.2.1
  (R)-pantoate + beta-alanine + ATP = (R)-pantothenate + AMP + diphosphate + H(+) [RHEA:10912]
  Location: Cytoplasm
  Function: Catalyzes the condensation of pantoate with beta-alanine in an ATP-dependent reaction via a pantoyl-adenylate intermediate.
  Evidence for the pathway: by sequence model

Pathway: (R)-pantothenate biosynthesis (cofactor biosynthesis) in Staphylococcus aureus (strain MRSA252).
